Equation: 27-O-demethylrifamycin SV + S-adenosyl-L-methionine = rifamycin SV + S-adenosyl-L-homocysteine + H(+)
Left side:
- 27-O-demethylrifamycin SV [27-O-demethylrifamycin SV(1−)]: CHEBI:84572; formula C36H44NO12, charge -1; SMILES CC(=O)O[C@H]1[C@H](C)[C@H](O)[C@H](C)[C@@H](O)[C@@H](C)/C=C/C=C(/C)C(=O)Nc2cc(O)c3c4c(c(C)c([O-])c3c2O)O[C@](C)(O/C=C/[C@H](O)[C@H]1C)C4=O
- S-adenosyl-L-methionine [S-adenosyl-L-methionine zwitterion]: CHEBI:59789; formula C15H23N6O5S, charge 1; SMILES C[S+](CC[C@H]([NH3+])C(=O)[O-])C[C@H]1O[C@@H](n2cnc3c(N)ncnc32)[C@H](O)[C@@H]1O
Right side:
- rifamycin SV [rifamycin SV(1−)]: CHEBI:84571; formula C37H46NO12, charge -1; SMILES CO[C@H]1/C=C/O[C@@]2(C)Oc3c(C)c([O-])c4c(O)c(cc(O)c4c3C2=O)NC(=O)/C(C)=C\C=C\[C@H](C)[C@H](O)[C@@H](C)[C@@H](O)[C@@H](C)[C@H](OC(C)=O)[C@@H]1C
- S-adenosyl-L-homocysteine [S-adenosyl-L-homocysteine zwitterion]: CHEBI:57856; formula C14H20N6O5S, charge 0; SMILES Nc1ncnc2c1ncn2[C@@H]1O[C@H](CSCC[C@H]([NH3+])C(=O)[O-])[C@@H](O)[C@H]1O
- H(+) [hydron]: CHEBI:15378; formula H, charge 1; SMILES [H+]
Reaction SMILES (left to right): CC(=O)O[C@H]1[C@H](C)[C@H](O)[C@H](C)[C@@H](O)[C@@H](C)/C=C/C=C(/C)C(=O)NC2=C(O)C3=C([O-])C(C)=C4O[C@](C)(O/C=C/[C@H](O)[C@H]1C)C(=O)C4=C3C(O)=C2.C[S+](CC[C@H]([NH3+])C(=O)[O-])C[C@H]1O[C@@H](N2C=NC3=C2N=CN=C3N)[C@H](O)[C@@H]1O>>CO[C@H]1/C=C/O[C@@]2(C)OC3=C(C)C([O-])=C4C(O)=C(C=C(O)C4=C3C2=O)NC(=O)/C(C)=C\C=C\[C@H](C)[C@H](O)[C@@H](C)[C@@H](O)[C@@H](C)[C@H](OC(C)=O)[C@@H]1C.NC1=NC=NC2=C1N=CN2[C@@H]1O[C@H](CSCC[C@H]([NH3+])C(=O)[O-])[C@@H](O)[C@H]1O.[H+]
Status: approved, chemically balanced.

Enzymes curated in Swiss-Prot (1 proteins, 1 organisms):
- Amycolatopsis mediterranei (strain S699) (Nocardia mediterranei): RAM_03320 (G0FUS0; experimental; PMID:12623077)

Literature: PMID:12623077

Enzyme classification: EC 2.1.1.315, 27-O-demethylrifamycin SV methyltransferase
Cross-references: MetaCyc RXN-9611; KEGG R06998
Rhea entry RHEA:44740.
